Text mining of the figure suggests these Homo sapiens genes: ELOVL2, ELOVL5, ELOVL4, ELOVL1, ELOVL6, ELOVL3, GAPDH, ACACA, FASN, ACLY, HMGCR, MVK, DGAT1, DGAT2, SOAT1, LDLR, SCD

Caption: Viral exploitation of host lipid metabolism facilitates replication and pathogenesis. Viruses reprogram host lipid metabolic pathways to promote replication. During human cytomegalovirus (HCMV) or hepatitis A virus (HAV) infection, fatty acid elongation is enhanced, increasing production of very-long-chain fatty acids (VLCFAs). Infections with influenza A virus (IAV) and Zika virus (ZIKV) upregulate SREBP1 and SREBP2, transcription factors that promote cholesterol and fatty acid biosynthesis, contributing to lipid droplet accumulation. Inhibition of key enzymes in lipid droplet formation, such as DGAT1 and SOAT1, improves antiviral immunity, underscoring the therapeutic potential of targeting host lipid metabolism during infection
Paper: The diverse interaction of metabolism, immune response, and viral pathogens. Toshio Kanno, et al. Front Immunol. 2025;16(NA). PMC12339340, F7
Pathway figure: Viral exploitation of host lipid metabolism facilitates replication and pathogenesis
